Organism: Lactococcus lactis subsp. cremoris (strain SK11)

Sub-pathway: L-leucine from 3-methyl-2-oxobutanoate
Step 1 of 4: 2-isopropylmalate synthase, gene leuA (LACR_1323), UniProt Q02YX5, EC 2.3.3.13
  3-methyl-2-oxobutanoate + acetyl-CoA + H2O = (2S)-2-isopropylmalate + CoA + H(+) [RHEA:21524]
  Cofactors: Mn(2+)
  Location: Cytoplasm
  Function: Catalyzes the condensation of the acetyl group of acetyl-CoA with 3-methyl-2-oxobutanoate (2-ketoisovalerate) to form 3-carboxy-3-hydroxy-4-methylpentanoate (2-isopropylmalate).
  Evidence for the pathway: by sequence model
Step 2 of 4: 3-isopropylmalate dehydratase large subunit, gene leuC (LACR_1317), UniProt Q02YY1, EC 4.2.1.33
  (2R,3S)-3-isopropylmalate = (2S)-2-isopropylmalate [RHEA:32287]
  Cofactors: [4Fe-4S] cluster
  Function: Catalyzes the isomerization between 2-isopropylmalate and 3-isopropylmalate, via the formation of 2-isopropylmaleate.
  Evidence for the pathway: by sequence model

Pathway: L-leucine biosynthesis (amino-acid biosynthesis) in Lactococcus lactis subsp. cremoris (strain SK11).
